Reaction: 7,8-dihydroxycalonectrin + 2 Flavin + 2 H2O = calonectrin + 2 Reduced flavin + 2 O2
Not balanced or not checked.
Compounds:
- 7,8-dihydroxycalonectrin (MNXM1106930; metacycM:CPD-18417), C19H26O8, charge 0, SMILES CC(=O)OC[C@]12[C@H](O)[C@H](O)C(C)=C[C@H]1O[C@@H]1[C@H](OC(C)=O)C[C@@]2(C)C12CO2
- Flavin (MNXM729101; seedM:cpd11630), C12H9N4O2*, charge 0, SMILES [*]N1C2=CC(C)=C(C)C=C2N=C2C(=O)NC(=O)N=C21
- H2O (WATER; mnx:WATER), H2O, charge 0, SMILES [H]O[H]
- calonectrin (MNXM727280; seedM:cpd32403), C19H26O6, charge 0, SMILES CC(=O)OC[C@]12CCC(C)=C[C@H]1O[C@@H]1[C@H](OC(C)=O)C[C@@]2(C)C12CO2
- Reduced flavin (MNXM728242; seedM:cpd21035), C12H11N4O2*, charge 0, SMILES [*]N1C2=CC(C)=C(C)C=C2NC2C(=O)NC(=O)N=C21
- O2 (MNXM735438; chebi:15379), O2, charge 0, SMILES O=O

The same reaction in each source database:
- ModelSEED: 2 O2 + 2 Reduced flavin + calonectrin = 2 H2O + 2 H+ + 2 Flavin + 7,8-dihydroxycalonectrin

Names: calonectin 7,8-hydroxylase

Source identifiers: ModelSEED rxn48334
MetaNetX MNXR187938
